Saa1
Organism: Mus musculus
Protein name: Serum amyloid A-1 protein

Receptors in cell-cell communication lists:
1. Fpr2 (Formyl peptide receptor 2): listed by Baccin 2020, Cain 2020, Ding 2016, LIANA mouse consensus, NicheNet v1, OmniPath ligrecextra; stimulation; secreted ligand; curators' verdict: not expressed; PMID 9892621, 22610094, 26130702
2. Fpr1 (N-formyl peptide receptor 1): listed by Baccin 2020, Cain 2020, LIANA mouse consensus, NicheNet v1, OmniPath ligrecextra; predicted; secreted ligand; curators' verdict: not expressed; PMID 10753626
3. Scarb1 (Scavenger receptor class B member 1): listed by Cain 2020, ConnectomeDB2025, LIANA mouse consensus, NicheNet v1, OmniPath ligrecextra; inferred from the human pair; predicted; stimulation; PMID 15561721, 15576377
4. Adra2a (Alpha-2A adrenergic receptor): listed by LIANA mouse consensus, NicheNet v1, OmniPath ligrecextra; predicted; PMID 32196115
5. Mtnr1a (Melatonin receptor type 1A): listed by LIANA mouse consensus, NicheNet v1, OmniPath ligrecextra; predicted; PMID 32196115
6. Grm7 (Metabotropic glutamate receptor 7): listed by LIANA mouse consensus, NicheNet v1; predicted
7. Tlr2 (Toll-like receptor 2): listed by ConnectomeDB2025, LIANA mouse consensus; PMID 18566366
8. Ackr3 (Atypical chemokine receptor 3): listed by NicheNet v1; predicted
9. Adora1 (Adenosine receptor A1): listed by NicheNet v1; predicted
10. Adora3 (Adenosine receptor A3): listed by NicheNet v1; predicted
11. Adra1a (Alpha-1A adrenergic receptor): listed by NicheNet v1; predicted
12. Adra1b (Alpha-1B adrenergic receptor): listed by NicheNet v1; predicted
13. Adra1d (Alpha-1D adrenergic receptor): listed by NicheNet v1; predicted
14. Adra2b (Alpha-2B adrenergic receptor): listed by NicheNet v1; predicted
15. Adra2c (Alpha-2C adrenergic receptor): listed by NicheNet v1; predicted
16. Ager (Advanced glycation end product-specific receptor): listed by NicheNet v1; predicted
17. Agtr1a (Type-1 angiotensin II receptor A): listed by NicheNet v1; predicted
18. Agtr2 (Type-2 angiotensin II receptor): listed by NicheNet v1; predicted
19. Aplnr (Apelin receptor): listed by NicheNet v1; predicted
20. Avpr1a (Vasopressin V1a receptor): listed by NicheNet v1; predicted
21. Avpr1b (Vasopressin V1b receptor): listed by NicheNet v1; predicted
22. Bdkrb1 (B1 bradykinin receptor): listed by NicheNet v1; predicted
23. Bdkrb2 (B2 bradykinin receptor): listed by NicheNet v1; predicted
24. C3ar1 (C3a anaphylatoxin chemotactic receptor): listed by NicheNet v1; predicted
25. C5ar1 (C5a anaphylatoxin chemotactic receptor 1): listed by NicheNet v1; predicted
26. Casr (Extracellular calcium-sensing receptor): listed by NicheNet v1; predicted
27. Cckar (Cholecystokinin receptor type A): listed by NicheNet v1; predicted
28. Cckbr (Gastrin/cholecystokinin type B receptor): listed by NicheNet v1; predicted
29. Ccr1 (C-C chemokine receptor type 1): listed by NicheNet v1; predicted
30. Ccr10 (C-C chemokine receptor type 10): listed by NicheNet v1; predicted
31. Ccr2 (C-C chemokine receptor type 2): listed by NicheNet v1; predicted
32. Ccr3 (Probable C-C chemokine receptor type 3): listed by NicheNet v1; predicted
33. Ccr4 (C-C chemokine receptor type 4): listed by NicheNet v1; predicted
34. Ccr5 (C-C chemokine receptor type 5): listed by NicheNet v1; predicted
35. Ccr6 (C-C chemokine receptor type 6): listed by NicheNet v1; predicted
36. Ccr7 (C-C chemokine receptor type 7): listed by NicheNet v1; predicted
37. Ccr8 (C-C chemokine receptor type 8): listed by NicheNet v1; predicted
38. Ccr9 (C-C chemokine receptor type 9): listed by NicheNet v1; predicted
39. Cd36 (Platelet glycoprotein 4): listed by LIANA mouse consensus
40. Chrm1 (Muscarinic acetylcholine receptor M1): listed by NicheNet v1; predicted
41. Chrm2 (Muscarinic acetylcholine receptor M2): listed by NicheNet v1; predicted
42. Chrm3 (Muscarinic acetylcholine receptor M3): listed by NicheNet v1; predicted
43. Chrm4 (Muscarinic acetylcholine receptor M4): listed by NicheNet v1; predicted
44. Chrm5 (Muscarinic acetylcholine receptor M5): listed by NicheNet v1; predicted
45. Cnr1 (Cannabinoid receptor 1): listed by NicheNet v1; predicted
46. Cnr2 (Cannabinoid receptor 2): listed by NicheNet v1; predicted
47. Cxcr1 (C-X-C chemokine receptor type 1): listed by NicheNet v1; predicted
48. Cxcr2 (C-X-C chemokine receptor type 2): listed by NicheNet v1; predicted
49. Cxcr3 (C-X-C chemokine receptor type 3): listed by NicheNet v1; predicted
50. Cxcr4 (C-X-C chemokine receptor type 4): listed by NicheNet v1; predicted
51. Cxcr5 (C-X-C chemokine receptor type 5): listed by NicheNet v1; predicted
52. Cxcr6 (C-X-C chemokine receptor type 6): listed by NicheNet v1; predicted
53. Cysltr1 (Cysteinyl leukotriene receptor 1): listed by NicheNet v1; predicted
54. Cysltr2 (Cysteinyl leukotriene receptor 2): listed by NicheNet v1; predicted
55. Drd2 (Dopamine receptor D2): listed by NicheNet v1; predicted
56. Drd3 (Dopamine receptor D3): listed by NicheNet v1; predicted
57. Drd4 (Dopamine receptor D4): listed by NicheNet v1; predicted
58. Ednra (Endothelin-1 receptor): listed by NicheNet v1; predicted
59. Ednrb (Endothelin receptor type B): listed by NicheNet v1; predicted
60. F2r (Proteinase-activated receptor 1): listed by NicheNet v1; predicted
61. F2rl1 (Proteinase-activated receptor 2): listed by NicheNet v1; predicted
62. F2rl2 (Proteinase-activated receptor 3): listed by NicheNet v1; predicted
63. F2rl3 (Proteinase-activated receptor 4): listed by NicheNet v1; predicted
64. Ffar1 (Free fatty acid receptor 1): listed by NicheNet v1; predicted
65. Ffar2 (Free fatty acid receptor 2): listed by NicheNet v1; predicted
66. Ffar3 (Free fatty acid receptor 3): listed by NicheNet v1; predicted
67. Fpr-s1 (Formyl peptide receptor-related sequence 1): listed by OmniPath ligrecextra; stimulation; PMID 9892621, 22610094, 26130702
68. G5E8D5: listed by OmniPath ligrecextra; PMID 32196115
69. Gabbr1 (Gamma-aminobutyric acid type B receptor subunit 1): listed by NicheNet v1; predicted
70. Gabbr2 (Gamma-aminobutyric acid type B receptor subunit 2): listed by NicheNet v1; predicted
71. Galr1 (Galanin receptor type 1): listed by NicheNet v1; predicted
72. Galr2 (Galanin receptor type 2): listed by NicheNet v1; predicted
73. Galr3 (Galanin receptor type 3): listed by NicheNet v1; predicted
74. Gcgr (Glucagon receptor): listed by NicheNet v1; predicted
75. Ghsr (Growth hormone secretagogue receptor type 1): listed by NicheNet v1; predicted
76. Gnrhr (Gonadotropin-releasing hormone receptor): listed by NicheNet v1; predicted
77. Gper1 (G protein-coupled estrogen receptor 1): listed by NicheNet v1; predicted
78. Gpr132 (Probable G protein-coupled receptor 132): listed by NicheNet v1; predicted
79. Gpr17 (Uracil nucleotide/cysteinyl leukotriene receptor): listed by NicheNet v1; predicted
80. Gpr18 (N-arachidonyl glycine receptor): listed by NicheNet v1; predicted
81. Gpr4 (G protein-coupled receptor 4): listed by NicheNet v1; predicted
82. Gpr55 (G protein-coupled receptor 55): listed by NicheNet v1; predicted
83. Gpr65 (G protein-coupled receptor 65): listed by NicheNet v1; predicted
84. Gpr68 (G protein-coupled receptor 68): listed by NicheNet v1; predicted
85. Gprc6a (G protein-coupled receptor family C group 6 member A): listed by NicheNet v1; predicted
86. Grm1 (Metabotropic glutamate receptor 1): listed by NicheNet v1; predicted
87. Grm2 (Metabotropic glutamate receptor 2): listed by NicheNet v1; predicted
88. Grm3 (Metabotropic glutamate receptor 3): listed by NicheNet v1; predicted
89. Grm4 (Metabotropic glutamate receptor 4): listed by NicheNet v1; predicted
90. Grm5 (Metabotropic glutamate receptor 5): listed by NicheNet v1; predicted
91. Grm6 (Metabotropic glutamate receptor 6): listed by NicheNet v1; predicted
92. Grm8 (Metabotropic glutamate receptor 8): listed by NicheNet v1; predicted
93. Grpr (Gastrin-releasing peptide receptor): listed by NicheNet v1; predicted
94. Hcar1 (Hydroxycarboxylic acid receptor 1): listed by NicheNet v1; predicted
95. Hcar2 (Hydroxycarboxylic acid receptor 2): listed by NicheNet v1; predicted
96. Hcrtr1 (Orexin/Hypocretin receptor type 1): listed by NicheNet v1; predicted
97. Hcrtr2 (Orexin receptor type 2): listed by NicheNet v1; predicted
98. Hrh1 (Histamine H1 receptor): listed by NicheNet v1; predicted
99. Hrh3 (Histamine H3 receptor): listed by NicheNet v1; predicted
100. Hrh4 (Histamine H4 receptor): listed by NicheNet v1; predicted
101. Htr1a (5-hydroxytryptamine receptor 1A): listed by NicheNet v1; predicted
102. Htr1b (5-hydroxytryptamine receptor 1B): listed by NicheNet v1; predicted
103. Htr1d (5-hydroxytryptamine receptor 1D): listed by NicheNet v1; predicted
104. Htr1f (5-hydroxytryptamine receptor 1F): listed by NicheNet v1; predicted
105. Htr2a (5-hydroxytryptamine receptor 2A): listed by NicheNet v1; predicted
106. Htr2b (5-hydroxytryptamine receptor 2B): listed by NicheNet v1; predicted
107. Htr2c (5-hydroxytryptamine receptor 2C): listed by NicheNet v1; predicted
108. Htr5a (5-hydroxytryptamine receptor 5A): listed by NicheNet v1; predicted
109. Kiss1r (KiSS-1 receptor): listed by NicheNet v1; predicted
110. Lpar1 (Lysophosphatidic acid receptor 1): listed by NicheNet v1; predicted
111. Lpar2 (Lysophosphatidic acid receptor 2): listed by NicheNet v1; predicted
112. Lpar3 (Lysophosphatidic acid receptor 3): listed by NicheNet v1; predicted
113. Lpar4 (Lysophosphatidic acid receptor 4): listed by NicheNet v1; predicted
114. Lpar5 (Lysophosphatidic acid receptor 5): listed by NicheNet v1; predicted
115. Lpar6 (Lysophosphatidic acid receptor 6): listed by NicheNet v1; predicted
116. Ltb4r1: listed by NicheNet v1; predicted
117. Ltb4r2 (Leukotriene B4 receptor 2): listed by NicheNet v1; predicted
118. Mchr1 (Melanin-concentrating hormone receptor 1): listed by NicheNet v1; predicted
119. Mtnr1b (Melatonin receptor type 1B): listed by NicheNet v1; predicted
120. Nmbr (Neuromedin-B receptor): listed by NicheNet v1; predicted
121. Nmur1 (Neuromedin-U receptor 1): listed by NicheNet v1; predicted
122. Nmur2 (Neuromedin-U receptor 2): listed by NicheNet v1; predicted
123. Npbwr1 (Neuropeptides B/W receptor type 1): listed by NicheNet v1; predicted
124. Npffr1: listed by NicheNet v1; predicted
125. Npffr2 (Neuropeptide FF receptor 2): listed by NicheNet v1; predicted
126. Npsr1 (Neuropeptide S receptor): listed by NicheNet v1; predicted
127. Npy1r (Neuropeptide Y receptor type 1): listed by NicheNet v1; predicted
128. Npy2r (Neuropeptide Y receptor type 2): listed by NicheNet v1; predicted
129. Npy4r (Neuropeptide Y receptor type 4): listed by NicheNet v1; predicted
130. Npy5r (Neuropeptide Y receptor type 5): listed by NicheNet v1; predicted
131. Ntsr1 (Neurotensin receptor type 1): listed by NicheNet v1; predicted
132. Ntsr2 (Neurotensin receptor type 2): listed by NicheNet v1; predicted
133. Opn4 (Melanopsin): listed by NicheNet v1; predicted
134. Oprd1 (Delta-type opioid receptor): listed by NicheNet v1; predicted
135. Oprk1 (Kappa-type opioid receptor): listed by NicheNet v1; predicted
136. Oprl1 (Nociceptin receptor): listed by NicheNet v1; predicted
137. Oprm1 (Mu-type opioid receptor): listed by NicheNet v1; predicted
138. Oxgr1 (2-oxoglutarate receptor 1): listed by NicheNet v1; predicted
139. Oxtr (Oxytocin receptor): listed by NicheNet v1; predicted
140. P2ry1 (P2Y purinoceptor 1): listed by NicheNet v1; predicted
141. P2ry10 (Putative P2Y purinoceptor 10): listed by NicheNet v1; predicted
142. P2ry12 (P2Y purinoceptor 12): listed by NicheNet v1; predicted
143. P2ry13 (P2Y purinoceptor 13): listed by NicheNet v1; predicted
144. P2ry14 (P2Y purinoceptor 14): listed by NicheNet v1; predicted
145. P2ry2 (P2Y purinoceptor 2): listed by NicheNet v1; predicted
146. P2ry4 (P2Y purinoceptor 4): listed by NicheNet v1; predicted
147. P2ry6 (P2Y purinoceptor 6): listed by NicheNet v1; predicted
148. Prokr1 (Prokineticin receptor 1): listed by NicheNet v1; predicted
149. Prokr2 (Prokineticin receptor 2): listed by NicheNet v1; predicted
150. Ptafr (Platelet-activating factor receptor): listed by NicheNet v1; predicted
151. Ptgdr2 (Prostaglandin D2 receptor 2): listed by NicheNet v1; predicted
152. Ptger1 (Prostaglandin E2 receptor EP1 subtype): listed by NicheNet v1; predicted
153. Ptger3 (Prostaglandin E2 receptor EP3 subtype): listed by NicheNet v1; predicted
154. Ptgfr (Prostaglandin F2-alpha receptor): listed by NicheNet v1; predicted
155. Qrfpr (Pyroglutamylated RF-amide peptide receptor): listed by NicheNet v1; predicted
156. Rxfp3 (Relaxin-3 receptor 1): listed by NicheNet v1; predicted
157. Rxfp4 (Relaxin-3 receptor 2): listed by NicheNet v1; predicted
158. S1pr1 (Sphingosine 1-phosphate receptor 1): listed by NicheNet v1; predicted
159. S1pr2 (Sphingosine 1-phosphate receptor 2): listed by NicheNet v1; predicted
160. S1pr3 (Sphingosine 1-phosphate receptor 3): listed by NicheNet v1; predicted
161. S1pr4 (Sphingosine 1-phosphate receptor 4): listed by NicheNet v1; predicted
162. S1pr5 (Sphingosine 1-phosphate receptor 5): listed by NicheNet v1; predicted
163. Selenos (Selenoprotein S): listed by NicheNet v1; predicted
164. Sstr1 (Somatostatin receptor type 1): listed by NicheNet v1; predicted
165. Sstr2 (Somatostatin receptor type 2): listed by NicheNet v1; predicted
166. Sstr3 (Somatostatin receptor type 3): listed by NicheNet v1; predicted
167. Sstr4 (Somatostatin receptor type 4): listed by NicheNet v1; predicted
168. Sstr5 (Somatostatin receptor type 5): listed by NicheNet v1; predicted
169. Sucnr1 (Succinate receptor 1): listed by NicheNet v1; predicted
170. Tacr1 (Substance-P receptor): listed by NicheNet v1; predicted
171. Tacr2 (Substance-K receptor): listed by NicheNet v1; predicted
172. Tacr3 (Neuromedin-K receptor): listed by NicheNet v1; predicted
173. Tas2r108: listed by NicheNet v1; predicted
174. Tas2r114 (Taste receptor type 2 member 114): listed by NicheNet v1; predicted
175. Tas2r118: listed by NicheNet v1; predicted
176. Tas2r119 (Taste receptor type 2 member 119): listed by NicheNet v1; predicted
177. Tas2r120 (Taste receptor type 2 member 120): listed by NicheNet v1; predicted
178. Tas2r121: listed by NicheNet v1; predicted
179. Tas2r126: listed by NicheNet v1; predicted
180. Tas2r130: listed by NicheNet v1; predicted
181. Tas2r135 (Taste receptor type 2 member 135): listed by NicheNet v1; predicted
182. Tas2r136 (Taste receptor type 2 member 136): listed by NicheNet v1; predicted
183. Tas2r137: listed by NicheNet v1; predicted
184. Tas2r138: listed by NicheNet v1; predicted
185. Tas2r139: listed by NicheNet v1; predicted
186. Tas2r140 (Taste receptor type 2 member 140): listed by NicheNet v1; predicted
187. Tas2r144: listed by NicheNet v1; predicted
188. Tbxa2r (Thromboxane A2 receptor): listed by NicheNet v1; predicted
189. Tlr4 (Toll-like receptor 4): listed by ConnectomeDB2025; PMID 35247611
190. Trhr (Thyrotropin-releasing hormone receptor): listed by NicheNet v1; predicted
191. Uts2r (Urotensin-2 receptor): listed by NicheNet v1; predicted
192. Xcr1 (Chemokine XC receptor 1): listed by NicheNet v1; predicted